phenylacetate degradation I (aerobic)

Organisms with evidence: Aromatoleum evansii, Penicillium chrysogenum, Escherichia coli str. K-12 substr. MG1655, Pseudomonas sp. Y2, Saccharomyces cerevisiae, Homo sapiens, Pseudomonas putida, Pseudomonas knackmussii
Source: MetaCyc

Identifier: PWY0-321
Pathway class: Phenylacetate Degradation
Part of: superpathway of phenylethylamine degradation
Linked pathways: succinyl-CoA -> TCA cycle I (prokaryotic); phenylacetate -> phenylethylamine degradation I
Expected taxonomic range: Fungi; Bacteria

Reaction steps:
1. phenylacetate + ATP + coenzyme A => phenylacetyl-CoA + AMP + diphosphate (EC 6.2.1.30; RXN-10819)
   enzyme: phenylacetate-CoA ligase [Azoarcus evansii], encoded by paaK (Q9L9C1); activated by Mg2+ (allosteric); inhibited by Ni2+, Cu2+, Zn2+, fluoride
   enzyme: phenylacetyl-CoA ligase [Penicillium chrysogenum], encoded by phl (O74725)
2. phenylacetyl-CoA + oxygen + NADPH + H+ => 2-(1,2-epoxy-1,2-dihydrophenyl)acetyl-CoA + NADP+ + H2O (EC 1.14.13.149; RXN0-2042)
   enzyme: phenylacetyl-CoA 1,2-epoxidase [Escherichia coli], encoded by paaE (b1392) + paaA (b1388) + paaC (b1390) + paaB (b1389); cofactors: a [2Fe-2S] iron-sulfur cluster, FAD; located in cytosol
   enzyme: ring 1,2-phenylacetyl-CoA epoxidase [Pseudomonas sp. Y2], encoded by paaE (Q845J2) + paaC (Q845J4) + paaB (Q845J5) + paaA (Q845J6)
3. 2-(1,2-epoxy-1,2-dihydrophenyl)acetyl-CoA <=> 2-oxepin-2(3H)-ylideneacetyl-CoA (EC 5.3.3.18; RXN0-6510)
   enzyme: 1,2-epoxyphenylacetyl-CoA isomerase [Pseudomonas sp. Y2], encoded by paaG (Q845K1)
4. 2-oxepin-2(3H)-ylideneacetyl-CoA + H2O => 3-oxo-5,6-didehydrosuberyl-CoA semialdehyde (EC 3.3.2.12; RXNMETA-12671)
   enzyme: oxepin-CoA hydrolase [Escherichia coli], encoded by paaZ (b1387); inhibited by 2-hydroxycyclohepta-1,4,6-triene-1-carboxyl-CoA
5. 3-oxo-5,6-didehydrosuberyl-CoA semialdehyde + NADP+ + H2O => 3-oxo-5,6-didehydrosuberyl-CoA + NADPH + 2 H+ (EC 1.2.1.91; RXNMETA-12672)
   enzyme: 3-oxo-5,6-dehydrosuberyl-CoA semialdehyde dehydrogenase [Escherichia coli], encoded by paaZ (b1387)
6. 3-oxo-5,6-didehydrosuberyl-CoA + coenzyme A => trans-2,3-dehydroadipyl-coA + acetyl-CoA (EC 2.3.1.223; RXN0-6512)
   enzyme: 3-oxo-5,6-dehydrosuberyl-CoA thiolase [Escherichia coli], encoded by paaJ (b1397); located in cytosol
   enzyme: 3-oxoacyl CoA thiolase [Saccharomyces cerevisiae], encoded by POT1 (YIL160C)
   enzyme: 3-oxo-5,6-dehydrosuberyl-CoA thiolase [Pseudomonas sp. Y2], encoded by paaJ (Q845J8)
   enzyme: 3-ketoacyl-CoA thiolase, peroxisomal [Homo sapiens], encoded by ACAA1 (P09110); located in peroxisome
7. trans-2,3-dehydroadipyl-coA + H2O <=> (3S)-hydroxyadipyl-CoA (EC 4.2.1.17; RXN-2425)
   enzyme: 2,3-dehydroadipyl-CoA hydratase [Pseudomonas sp. Y2], encoded by paaF (Q845K2)
8. (3S)-hydroxyadipyl-CoA + NAD+ <=> H+ + 3-oxoadipyl-CoA + NADH (EC 1.1.1.35; RXN0-2044)
   enzyme: 3-hydroxyadipyl-CoA dehydrogenase [Escherichia coli], encoded by paaH (b1395)
9. 3-oxoadipyl-CoA + coenzyme A <=> succinyl-CoA + acetyl-CoA (EC 2.3.1.174; RXN-3641)
   enzyme: β-ketoadipyl CoA thiolase, gene not recorded (protein β-ketoadipyl CoA thiolase subunit); inhibited by Cu2+, 5-chloro-4-oxopentanoate (uncompetitive), 2-chloro-3-oxoadipate (uncompetitive), 2-hydroxy-3-oxoadipate (uncompetitive), Zn2+, hydrogen cyanide
   enzyme: 3-oxoadipyl-CoA thiolase [Pseudomonas sp. Y2], encoded by paaJ (Q845J8)
   enzyme: β-ketoadipyl-CoA thiolase [Escherichia coli], encoded by paaJ (b1397); located in cytosol
   enzyme: succinyl-CoA:acetyl-CoA C-succinyltransferase [Pseudomonas putida], encoded by pcaF (Q51956)
   enzyme: beta-ketoadipyl-CoA thiolase [Pseudomonas knackmussii], encoded by pcaF

Genes (14): paaK, phl, paaE, paaA, paaC, paaB, paaG, paaZ, paaJ, POT1, ACAA1, paaF, paaH, pcaF
